Regulon: Irr regulon
Species: Magnetospirillum magneticum AMB-1
Database: RegPrecise 3
Biological process: Iron homeostasis
Effector: Heme
Regulator family: FUR
Regulator locus tag: amb4306, amb1662
Regulog: Irr - Rhodospirillales
Regulator type: Transcription factor
Regulation mode: repressor
Size: 1 genes in 1 operons
Method: comparative genomics reconstruction; positions are relative to the first gene's start codon

Regulated operons:
- ccpA. Site: GAGTTAGAAGAATTCTAAATA at -164 (score 5.1). Genes: ccpA (amb2822): Cytochrome c551 peroxidase (EC 1.11.1.5).
